# BioQ regulon

Organism: Corynebacterium efficiens YS-314
Source: RegPrecise 3
Regulator type: Transcription factor
Regulation mode: repressor
Size: 6 genes in 3 operons
Method: comparative genomics reconstruction; positions are relative to the first gene's start codon

Regulated operons:
- bioY-bioM-bioN. Sites: GTTTAACACCGTTCAAA at -30 (score 4.6); GTTGAACGGTGTTCAGT at 2 (score 5.6). Genes: bioY (CE1851): Substrate-specific component BioY of biotin ECF transporter; bioM (CE1852): ATPase component BioM of energizing module of biotin ECF transporter; bioN (CE1853): Transmembrane component BioN of energizing module of biotin ECF transporter.
- bioA-bioD. Sites: GTTGAACGGTGTTCAAT at -303 (score 5.7); ATTGAACACTGTTCAAT at -224 (score 6.1). Genes: bioA (CE1421): adenosylmethionine-8-amino-7-oxononanoate aminotransferase; bioD (CE1420): dethiobiotin synthetase.
- bioB. Site: ATTGAACACTGTTCAAT at -38 (score 6.1). Genes: bioB (CE0089): biotin synthase.

Biological process: Biotin biosynthesis
Effector: Biotin
Regulator family: TetR
Regulator locus tag: CE2009
Regulog: BioQ - Actinomycetales
